MNXR177153: RXN-8275.c

Reaction: camalexin + CO2 = dihydrocamalexic acid
Not balanced or not checked.

The same reaction in each source database:
- ModelSEED rxn24742 (RXN-8275.c): 2-(indole-3-yl)-4,5-dihydro-1,3-thiazole-4-carboxylic acid = CO2 + H+ + 3-thiazol-2'-yl-indole
- ModelSEED rxn24743 (RXN-8275.v): 2-(indole-3-yl)-4,5-dihydro-1,3-thiazole-4-carboxylic acid = CO2 + H+ + 3-thiazol-2'-yl-indole
